Complex: Potassium channel complex (Kcna5, Kcnab1)
Species: Rattus norvegicus
Database: CORUM
Description: Voltage-activated potassium (Kv) channels from mammalian brain are hetero-oligomers containing alpha and beta subunits. A Kv1.5 aminoterminal region of up to 90 amino acids (residues 112-201) is sufficient for interactions of Kv1.5 alpha and Kv beta1 subunits. Hetero-oligomerization between alpha and Kv beta1 subunits is restricted to Shaker-related potassium channel alpha subunits.
Synonyms: Kv1.5-Kvb1 complex
Functions: potassium channel activity; potassium channel complex; potassium ion transmembrane transport; voltage-gated potassium channel complex
Cell line: rat brain
Purification: far western blotting; blue native page
Reference: PMID 8789960

Subunits (2):
- Kcna5 (potassium voltage-gated channel subfamily A member 5): Potassium voltage-gated channel subfamily A member 5
- Kcnab1 (potassium voltage-gated channel subfamily A regulatory beta subunit 1): Voltage-gated potassium channel subunit beta-1
